Pathway figure: PD-1/PD-Ls signaling pathway that acts as effective therapeutic targets in lymphoma
Paper: Oncogenic Signaling Pathways and Pathway-Based Therapeutic Biomarkers in Lymphoid Malignancies. Ruifang Sun, et al. Crit Rev Oncog. ;22(5-6):527-557. PMC5961736, F4
Possible Homo sapiens genes, matched automatically to the figure's text: APC, ZAP70, MTOR

Caption: Overview of PD-1/PD-Ls signaling pathway that acts as effective therapeutic targets in lymphoma. Upon binding to its ligands PD-Ls, PD-1 delivers co-inhibitory signals, negatively regulating T-cell function to maintain immune balance. In the cases of tumor, overexpressed PD-Ls activate PD-1 signaling, leading to exhaustion of effector T cell after interaction of PD-1 and PD-Ls. Targeting PD-1 and/or PD-L1 are the current focus of immunotherapy and clinical management in several solid tumor and hematologic malignancies. APC, antigen presenting cell; PD-1, programmed death-1; PD-L, programmed death-ligand; MHCII, major histocompatibility complex, class II; TCR, T-cell receptor; SHP, Src homology region 2 domain-containing phosphatase; ZAP70, zeta chain of T cell receptor associated protein kinase 70; PI3K, phosphoinositide-3-kinase; AKT, v-akt murine thymoma viral oncogene homolog1; ERK, extracellular signal-regulated kinase; FOXO-1, forkhead box 1; mTOR, mechanistic target of Rapamycin; NFAT, nuclear factor of activated T cells; NF-kB, nuclear factor-kappa B.
